Immune Oncology Model (SBML model, repository popellab/SPQSP_PDAC) (part 4 of 5)

239. Reaction_239: CD80m [syn_M_C] + PDL1 [syn_M_C] <=> PDL1_CD80 [syn_M_C]
   rate = (mwe0829d6f_80b7_4b70_a855_e978089210a8 * mw9e9573cc_aeb2_4459_893e_628c5d8cb1f5 * mwfd81aad4_9a6b_4270_81f4_689058e4e988 - mw8282c5ab_c950_4860_bf7c_4c8e26364afc * mwe07ecbd2_0ed2_4966_a4af_628953ae22c9) * mwd9b765fc_1c23_4007_b42e_d3cd000d2d39
   binding and unbinding of CD80 and PDL1 in synapse
240. Reaction_240: C1 => C_x
   rate = mwefefdd1a_177a_46a0_a112_391695d86eab * mwab8dadf3_3dfa_44d7_bfb5_2c29aaf064bb * mwad71774f_ec45_4d29_8d2e_ea2a67e23090 / (mwad71774f_ec45_4d29_8d2e_ea2a67e23090 + mw167185a4_5878_4553_a7d6_856d0131ac57 * mwfd92a8b0_f762_4e3b_9a8a_7367e781ebfb + mwe7f2e53f_c49e_4b2f_b40f_f806f16081e6) * (1 - mwc1b82a29_fae0_492b_a8ed_1a3516894bc2) * (1 - mwe9576854_9e7a_44d3_bc65_41e9f1ea37a6)
   M1 macrophage-mediated killing of cancer cell
241. Reaction_241: (nothing) => TGFb
   rate = mwfd8e5687_58c0_4b74_8f4f_6015801aab4d * mwfb99f779_189e_4651_8b25_8da59a646ec8 * mw68478ad5_ba76_4cb4_ade9_a0854aad2e20
   Bioactive TGFb secretion by myCAFs (scaled by f_active_TGFb).
242. Reaction_242: (nothing) => qPSC
   rate = mw2e459709_f078_48b5_89cf_c26d5f04f3b8 * mw95489b1c_3189_4a37_8fd8_00886719783b * (mw4b07a6d1_8222_4006_ba8b_7b86cf5b7787 - mw418c58f5_6594_407b_8617_4795b6b925e0 / mw95489b1c_3189_4a37_8fd8_00886719783b) / mw4b07a6d1_8222_4006_ba8b_7b86cf5b7787
   Encounter resident PSCs as tumor expands into pancreas
243. Reaction_243: qPSC => myCAF
   rate = mwdbb5c6d6_317a_4afc_ae50_8419c607cc9f * mw418c58f5_6594_407b_8617_4795b6b925e0 * mw192b3dcc_a275_42ef_a52d_17dcfeac2eb8 / (mwdaf5d776_c8ad_49e8_bea8_4ed08b57eb34 + mw192b3dcc_a275_42ef_a52d_17dcfeac2eb8)
   PSC activation to myCAF (TGFb-driven, Biffi 2019)
244. Reaction_244: qPSC => iCAF
   rate = mwf31ec7e7_977a_46cf_98b8_9c87001e4ce1 * mw418c58f5_6594_407b_8617_4795b6b925e0 * mw9aca2598_6056_4e99_8fea_390120d116b0 * (1 + mwe02fcde4_2ccd_4347_afde_af3c86aa3c37 * mw34691f38_51ae_4f03_8217_0a092247599f)
   PSC activation to iCAF (IL-1-driven + IL-6 feedback)
245. Reaction_245: qPSC => apCAF
   rate = mw22824186_79d9_47e6_823a_e41c6b78b332 * mw418c58f5_6594_407b_8617_4795b6b925e0
   PSC activation to apCAF (constitutive low rate, Elyada 2019)
246. Reaction_246: iCAF => myCAF
   rate = mwbb74a2f6_2bcd_4069_afa7_628704a4c8a3 * mwbb6b65c1_1ef7_4576_8d0a_93015cc6f1c1 * mw192b3dcc_a275_42ef_a52d_17dcfeac2eb8 / (mwdaf5d776_c8ad_49e8_bea8_4ed08b57eb34 + mw192b3dcc_a275_42ef_a52d_17dcfeac2eb8)
   iCAF->myCAF interconversion (TGFb-driven plasticity)
247. Reaction_247: myCAF => iCAF
   rate = mwc8cc474b_8399_437d_9327_630284fa8f3f * mw68478ad5_ba76_4cb4_ade9_a0854aad2e20 * mw9aca2598_6056_4e99_8fea_390120d116b0 * (1 + mwe02fcde4_2ccd_4347_afde_af3c86aa3c37 * mw34691f38_51ae_4f03_8217_0a092247599f)
   myCAF->iCAF interconversion (IL-1-driven + IL-6 feedback)
248. Reaction_248: (nothing) => myCAF
   rate = mwa46b09f4_aaaa_43d3_98a6_e63e2ce8818a * mw68478ad5_ba76_4cb4_ade9_a0854aad2e20 * (1 - mw68478ad5_ba76_4cb4_ade9_a0854aad2e20 / ((1 - mw4ab23cad_a382_41b8_ae55_e736fb034b78) * (1 - mw2826f52d_8bd3_46f9_964e_7ead120b467d) * (mw47be6ef0_53e4_4547_bc04_d313fa29dea3 * mwfd92a8b0_f762_4e3b_9a8a_7367e781ebfb + mwab1334b9_e3e5_43ca_8102_708168bc3911 * mw4eb1cd02_29b4_4a19_9649_7b39ca89dcc6) + mwe7f2e53f_c49e_4b2f_b40f_f806f16081e6))
   myCAF proliferation: logistic on subtype-partitioned cap (stick-breaking simplex)
249. Reaction_249: (nothing) => iCAF
   rate = mw56c51fcd_941e_4db8_b834_e80bb7417a7e * mwbb6b65c1_1ef7_4576_8d0a_93015cc6f1c1 * (1 - mwbb6b65c1_1ef7_4576_8d0a_93015cc6f1c1 / ((1 - mw4ab23cad_a382_41b8_ae55_e736fb034b78) * mw2826f52d_8bd3_46f9_964e_7ead120b467d * (mw47be6ef0_53e4_4547_bc04_d313fa29dea3 * mwfd92a8b0_f762_4e3b_9a8a_7367e781ebfb + mwab1334b9_e3e5_43ca_8102_708168bc3911 * mw4eb1cd02_29b4_4a19_9649_7b39ca89dcc6) + mwe7f2e53f_c49e_4b2f_b40f_f806f16081e6))
   iCAF proliferation: logistic on subtype-partitioned cap (stick-breaking simplex)
250. Reaction_250: (nothing) => apCAF
   rate = mw6a76e960_dced_42b5_90a5_b30a7f4c55c0 * mwb5115d77_d125_44a7_b5ad_f59f85fd226d * (1 - mwb5115d77_d125_44a7_b5ad_f59f85fd226d / (mw4ab23cad_a382_41b8_ae55_e736fb034b78 * (mw47be6ef0_53e4_4547_bc04_d313fa29dea3 * mwfd92a8b0_f762_4e3b_9a8a_7367e781ebfb + mwab1334b9_e3e5_43ca_8102_708168bc3911 * mw4eb1cd02_29b4_4a19_9649_7b39ca89dcc6) + mwe7f2e53f_c49e_4b2f_b40f_f806f16081e6))
   apCAF proliferation: logistic on subtype-partitioned cap (stick-breaking simplex; Elyada 2019)
251. Reaction_251: qPSC => (nothing)
   rate = mwb3dd83cd_ad8b_4300_8abc_29e2f2b24bdb * mw418c58f5_6594_407b_8617_4795b6b925e0 * mw30c4e374_00ca_488f_a3ec_6a5da6b6cdf4 / (mwfd92a8b0_f762_4e3b_9a8a_7367e781ebfb^2 + mw30c4e374_00ca_488f_a3ec_6a5da6b6cdf4)
   qPSC clearance upon tumor eradication
252. Reaction_252: iCAF => (nothing)
   rate = mwb3dd83cd_ad8b_4300_8abc_29e2f2b24bdb * mwbb6b65c1_1ef7_4576_8d0a_93015cc6f1c1 * mw30c4e374_00ca_488f_a3ec_6a5da6b6cdf4 / (mwfd92a8b0_f762_4e3b_9a8a_7367e781ebfb^2 + mw30c4e374_00ca_488f_a3ec_6a5da6b6cdf4) * (1 - mw4eb1cd02_29b4_4a19_9649_7b39ca89dcc6)
   iCAF clearance upon tumor eradication (suppressed by stiff ECM niche)
253. Reaction_253: myCAF => (nothing)
   rate = mwb3dd83cd_ad8b_4300_8abc_29e2f2b24bdb * mw68478ad5_ba76_4cb4_ade9_a0854aad2e20 * mw30c4e374_00ca_488f_a3ec_6a5da6b6cdf4 / (mwfd92a8b0_f762_4e3b_9a8a_7367e781ebfb^2 + mw30c4e374_00ca_488f_a3ec_6a5da6b6cdf4) * (1 - mw4eb1cd02_29b4_4a19_9649_7b39ca89dcc6)
   myCAF clearance upon tumor eradication (suppressed by stiff ECM niche)
254. Reaction_254: apCAF => (nothing)
   rate = mwb3dd83cd_ad8b_4300_8abc_29e2f2b24bdb * mwb5115d77_d125_44a7_b5ad_f59f85fd226d * mw30c4e374_00ca_488f_a3ec_6a5da6b6cdf4 / (mwfd92a8b0_f762_4e3b_9a8a_7367e781ebfb^2 + mw30c4e374_00ca_488f_a3ec_6a5da6b6cdf4) * (1 - mw4eb1cd02_29b4_4a19_9649_7b39ca89dcc6)
   apCAF clearance upon tumor eradication (suppressed by stiff ECM niche)
255. Reaction_255: qPSC => (nothing)
   rate = mwe300ad16_cb6c_4a81_a81e_e84c18758a05 * mw418c58f5_6594_407b_8617_4795b6b925e0
   Constitutive death of quiescent PSCs
256. Reaction_256: iCAF => (nothing)
   rate = mw9211866e_9fac_4ba7_b5ee_a3b6062ffaa1 * mwbb6b65c1_1ef7_4576_8d0a_93015cc6f1c1
   Constitutive death of iCAFs
257. Reaction_257: myCAF => (nothing)
   rate = mw8dda946a_1327_4d7c_8679_223d1a8a4c38 * mw68478ad5_ba76_4cb4_ade9_a0854aad2e20
   Constitutive death of myCAFs
258. Reaction_258: apCAF => (nothing)
   rate = mwe3be6076_9cc0_455e_a8ff_53f971e107bc * mwb5115d77_d125_44a7_b5ad_f59f85fd226d
   Constitutive death of apCAFs
259. Reaction_259: (nothing) => collagen
   rate = mwdad77f93_5ff9_400a_9fb5_5ae4d9931f7e * (1 - mw87be7b83_eb50_4520_9af3_412f14b9eb7a)^2 * mw68478ad5_ba76_4cb4_ade9_a0854aad2e20 * (mwd72c13bb_5bb0_4cd8_80ed_9e2753afe36b + (1 - mwd72c13bb_5bb0_4cd8_80ed_9e2753afe36b) * mw192b3dcc_a275_42ef_a52d_17dcfeac2eb8 / (mwd4676875_c913_40d7_8507_8a8b73aa969d + mw192b3dcc_a275_42ef_a52d_17dcfeac2eb8))
   Collagen secretion by myCAFs ((1-phi)^2 cap, f_col_basal + (1-f_col_basal)*H_TGFb_col)
260. Reaction_260: collagen => (nothing)
   rate = (mw8e5fe0e7_3245_421b_a40f_cd4dbab1fe41 + mwbbebb3cb_5d48_42e4_9326_4a92a89e9892 * mwbc771c6a_481f_4951_a591_357028c215e1 / mw95489b1c_3189_4a37_8fd8_00886719783b * mw72869eef_17ce_4f51_8ccc_1c7df4e0c274) * mw34268814_5fc9_450c_96a2_92fc57397007
   Collagen degradation: constitutive turnover + M2 MMP activity gated by f_nascent (LOX-crosslinking shield)
261. Reaction_261: (nothing) => CXCL12
   rate = mw29b5a694_02f9_4e77_8159_7dd777e8dcea * mwbb6b65c1_1ef7_4576_8d0a_93015cc6f1c1
   CXCL12 secretion by iCAFs (T cell exclusion, Elyada 2019, Ogawa 2021)
262. Reaction_262: (nothing) => CXCL12
   rate = mw4d3788aa_5eea_4ddf_b18c_670644a4c4ca * mwfd92a8b0_f762_4e3b_9a8a_7367e781ebfb
   CXCL12 secretion by PDAC tumor cells (Feig et al. 2013)
263. Reaction_263: CXCL12 => (nothing)
   rate = mw25deafb2_24d4_4c2f_bc2f_e98741bd4c1b * mwb54a671d_8e7f_4da2_a8f1_f205ed7fa89b * mw95489b1c_3189_4a37_8fd8_00886719783b
   CXCL12 degradation in tumor
264. Reaction_264: (nothing) => IL6
   rate = mwc0519250_d1b0_4fb5_a2d1_8a556e99820d * mwbb6b65c1_1ef7_4576_8d0a_93015cc6f1c1
   IL-6 secretion by iCAFs (drives MDSC recruitment and M2 polarization)
265. Reaction_265: IL6 => (nothing)
   rate = mw73a9ba92_48ed_4d36_bb73_e80e1652d23f * mwb47c66e2_20e0_4131_91c3_5a7c06e4e524 * mw95489b1c_3189_4a37_8fd8_00886719783b
   IL-6 degradation in tumor
266. Reaction_266: (nothing) => IL1
   rate = mwbce324b8_5634_4cca_bff2_a5c1e4200e4f * mwfd92a8b0_f762_4e3b_9a8a_7367e781ebfb
   IL-1alpha secretion by cancer cells
267. Reaction_267: IL1 => (nothing)
   rate = mwef9239fd_bf25_4c59_a963_c14ac21a1262 * mw0768cbb4_f979_4040_a5f1_03cd457cdd0e * mw95489b1c_3189_4a37_8fd8_00886719783b
   IL-1alpha degradation in tumor
268. Reaction_268: (nothing) => CCL5
   rate = mw339a144c_d2f6_4b51_be04_205b64069d0d * mwbb6b65c1_1ef7_4576_8d0a_93015cc6f1c1
   CCL5 secretion by iCAFs (inflammatory chemokine, Treg recruitment)
269. Reaction_269: P1 [V_T] => (nothing)
   rate = mw2a707ceb_012d_44ad_9d2f_2cf2d4f0c0a6 * mwb5115d77_d125_44a7_b5ad_f59f85fd226d * mw77892fa9_5d06_41c5_b826_6e528cf48325 * mw95489b1c_3189_4a37_8fd8_00886719783b
   Antigen sequestration by apCAFs (competes with professional APC uptake, Elyada 2019)
270. Reaction_270: Th [V_T] => Treg [V_T]
   rate = mw698a1675_854e_4f0d_b5ec_bd40ea790de6 * mw875042ce_9ade_47b3_b686_98a0fe176ace * mwb5115d77_d125_44a7_b5ad_f59f85fd226d / (mwb5115d77_d125_44a7_b5ad_f59f85fd226d + mwa016f692_1a49_42cc_922b_7389721226c3) * mw1216af70_7756_49c2_96cb_80847308f449
   Tolerogenic Th->Treg conversion by apCAFs (antigen-dependent, Elyada 2019)
271. Reaction_271: (nothing) => VEGF
   rate = mwa294c70c_3ec7_4aad_9412_06468242198f * mw68478ad5_ba76_4cb4_ade9_a0854aad2e20
   Angiogenic factor secretion by myCAFs (complements M2 macrophage secretion)
272. GVAX_clearance_ID: GVAX_cells => (nothing)
   rate = mw6b6f659b_306d_4349_8c9d_21bc8e34b930 * mw8b01bc6f_a706_4a98_964a_5585ba90d440
   GVAX cell clearance at injection site
273. GMCSF_production_ID: (nothing) => GMCSF
   rate = mw979adc09_f5a0_47b9_9c63_ee6997af977b * mw8b01bc6f_a706_4a98_964a_5585ba90d440 * mw3ed39ca2_2231_4225_8966_5be721f664d7
   GM-CSF production by GVAX cells at injection site
274. GMCSF_degradation_ID: GMCSF => (nothing)
   rate = mw9c4eddf7_094f_4d6f_b51c_f8ad8c36df53 * mw15b4765c_b14f_4c51_8ad5_563b2b91848d
   GM-CSF degradation at injection site
275. GVAX_antigen_release_ID: (nothing) => P1_GVAX
   rate = mw5d90803b_244f_4a5b_b0c3_495179eab381 * mw6b6f659b_306d_4349_8c9d_21bc8e34b930 * mw8b01bc6f_a706_4a98_964a_5585ba90d440
276. P1_degradation_ID: P1_GVAX => (nothing)
   rate = mwa7f627ca_a773_4d86_80aa_e5334536ed9d * mwa491a1f2_55f2_49e6_9eae_1bba14d24e69
277. APC_recruitment_ID: (nothing) => APC
   rate = (mw871fd419_3064_4298_9fac_445880f5c09a + mwb8576bb3_314e_4e53_b2e0_fa37729164a5 * mwffaee8f5_7a6b_44b5_92bd_9257a276c182) * mwc54d045d_d4d5_4c7c_bda3_e56c136a9f0b / (mwc54d045d_d4d5_4c7c_bda3_e56c136a9f0b + mw216a640f_b734_4bfa_84b5_334635aa28bc + mwe9c540a2_e0d5_4a45_ad78_c953630eb25f)
278. APC_maturation_ID: APC => mAPC
   rate = mw8161d8ea_f351_4493_8745_0a6b75c4661d
   APC maturation with antigen uptake at injection site
279. P1_consumption_ID: P1_GVAX => (nothing)
   rate = mwd64a01a9_2451_4e19_8b99_8982d6de8440 * mw8161d8ea_f351_4493_8745_0a6b75c4661d
   Antigen consumption tied to APC maturation events
280. APC_death_ID: APC => (nothing)
   rate = mw52aab910_b81d_4f06_a740_f6313b9809df * mw216a640f_b734_4bfa_84b5_334635aa28bc
   APC death at injection site
281. mAPC_death_ID: mAPC => (nothing)
   rate = mwb595f448_b62d_44ee_9227_2ac3b8975b57 * mwe9c540a2_e0d5_4a45_ad78_c953630eb25f
282. mAPC_migration_ID_LN: mAPC => mcDC2 [V_LN]
   rate = mw63ae8620_e570_4c24_99c1_4919678ca8c3 * mwe9c540a2_e0d5_4a45_ad78_c953630eb25f / (1 + mw4e2b391b_ca8f_4559_9b1c_cec42037fb87 / mwaca08600_9e82_4fd7_a682_9e49379c075e)
283. cDC1_Ag_transfer_LN: cDC1 [V_LN] => mcDC1 [V_LN]
   rate = mw9c4d0bf7_0cdc_4beb_96b9_e7e07e6444a4 * mwdfbbac25_263b_4a59_a6ce_9bbcc6ea81d0 * mw4e2b391b_ca8f_4559_9b1c_cec42037fb87
   Antigen transfer from GVAX-derived mcDC2 to LN-resident cDC1 (Ferris 2022)
284. Cy_degradation: Cy => (nothing)
   rate = mwc11c2cd0_066f_4b2d_b712_474fb42f966a * mw9a4f9b90_8bbd_4f6f_89ba_ac9d1838f6ae
   Cyclophosphamide clearance (t1/2 ~12-24 hours)
285. Cy_Treg_depletion: Treg [V_T] => (nothing)
   rate = mw5835c9c3_d076_4292_b11d_9c9338396852 * mw9690cbad_a7f4_401f_9a76_724ffea4044c * mw9a4f9b90_8bbd_4f6f_89ba_ac9d1838f6ae / (mw566af5cc_b7f8_417e_a5e0_45328153e576 + mw9a4f9b90_8bbd_4f6f_89ba_ac9d1838f6ae)
   Selective Treg depletion by low-dose cyclophosphamide

Rules and equations
- mw95489b1c_3189_4a37_8fd8_00886719783b = mw5a856c3b_eaef_41b8_9ea6_7049f0036e56 + ((mw4dd22cdf_a417_4af3_9fd6_37dbd40c8d22 + mwfd92a8b0_f762_4e3b_9a8a_7367e781ebfb) * mw3bedeaf9_fa33_4afd_bdac_dcce6e243929 + (mwb7830bad_c545_4422_961a_95358c52d72f + mwea40f9f9_b0c3_4825_abae_d7338e6541d0 + mwf2808454_0df3_4d19_93a2_9ec3284639a4) * mwaac4ceb1_0f99_45c6_b18f_99cc005eb72c + mwe2da16f0_d17c_4940_ac64_eb70f2382c59 * mwd0fa2430_cde8_49f5_898e_7320a9ca8f12 + mw418c58f5_6594_407b_8617_4795b6b925e0 * mw81e7c66b_f6fb_4455_bac8_dc2f4045defd + mwbb6b65c1_1ef7_4576_8d0a_93015cc6f1c1 * mw69c9dc77_ec93_4c59_83df_a97991172cd4 + mw68478ad5_ba76_4cb4_ade9_a0854aad2e20 * mw6eb708d2_2141_4d09_ba6a_08a98e59e409 + mwb5115d77_d125_44a7_b5ad_f59f85fd226d * mw14a39fc9_0281_44e7_ac87_a76146107d8e) / mw1358be52_a638_4169_bd26_e07170ce34b4 + mw34268814_5fc9_450c_96a2_92fc57397007 / mwf5d9da46_a8b1_40b0_8f3e_88479079fc02
- mwfd92a8b0_f762_4e3b_9a8a_7367e781ebfb = 0 * mwe7f2e53f_c49e_4b2f_b40f_f806f16081e6 + mwab8dadf3_3dfa_44d7_bfb5_2c29aaf064bb
- mwf2808454_0df3_4d19_93a2_9ec3284639a4 = 0 * mwe7f2e53f_c49e_4b2f_b40f_f806f16081e6 + mw9690cbad_a7f4_401f_9a76_724ffea4044c + mw8fa360cb_210d_4525_82ca_7f9aed54cfe7 + mw875042ce_9ade_47b3_b686_98a0fe176ace
- mw4aaad993_43b1_465f_9005_308d0939244a = 0 * mwe7f2e53f_c49e_4b2f_b40f_f806f16081e6 + mwcaf1b372_0899_4045_931c_720e7881411a + mw69280085_35d2_4fa1_866a_8a064bb74a2c + mwb82818c0_7f78_47fd_9d51_4725350fd24e
- mw4dabb188_cff7_436d_8c2c_18e5170cd243 = 0 * mwe7f2e53f_c49e_4b2f_b40f_f806f16081e6 / mw6aed2fac_17a5_44d2_8f13_828acb9deaef + (mwab73ef0e_13fb_433e_bee8_dae70b4e7829 + mwed1670b5_e3d0_4d75_8865_33707d98798c) * mwab8dadf3_3dfa_44d7_bfb5_2c29aaf064bb + mwce95786a_35ad_4f5f_a9ef_9eb6273c572f * mwab8dadf3_3dfa_44d7_bfb5_2c29aaf064bb + mwefefdd1a_177a_46a0_a112_391695d86eab * mwab8dadf3_3dfa_44d7_bfb5_2c29aaf064bb * mwad71774f_ec45_4d29_8d2e_ea2a67e23090 / (mwad71774f_ec45_4d29_8d2e_ea2a67e23090 + mw167185a4_5878_4553_a7d6_856d0131ac57 * mwfd92a8b0_f762_4e3b_9a8a_7367e781ebfb + mwe7f2e53f_c49e_4b2f_b40f_f806f16081e6) * (1 - mwc1b82a29_fae0_492b_a8ed_1a3516894bc2) * (1 - mwe9576854_9e7a_44d3_bc65_41e9f1ea37a6)
- mwed1670b5_e3d0_4d75_8865_33707d98798c = 0 / mw6aed2fac_17a5_44d2_8f13_828acb9deaef
- mwd7ff11df_7c95_422b_b39f_573d9324b435 = (mwc6ba7f9f_ce4a_49b8_9f2b_1ea2bccafebc + mw0f9152ce_6452_4def_8aab_0a0d0533f346 * mw109fc087_3ad2_49dc_9db0_dce5691eb868) * (1 - mw87be7b83_eb50_4520_9af3_412f14b9eb7a / (mw87be7b83_eb50_4520_9af3_412f14b9eb7a + mw1d10ca49_a456_4b0c_acdc_5ecb1f3b3efa))
- mwe4593e16_93be_47ce_8d06_cbb81c8f5e0c = mw9690cbad_a7f4_401f_9a76_724ffea4044c
- mw545cf1c3_2778_4e88_9eb1_e9ec213715fe = mwfa71981f_6239_4e1d_81c0_642bfad684c8 / (mwfa71981f_6239_4e1d_81c0_642bfad684c8 + mw4a35f74e_8d9a_43d2_a040_de15a56c755f)
- mw03613bad_8a2a_49ee_b909_730886e3e9d9 = 1 / mw04b6ac59_96e2_4073_a72d_199793c121e9
- mwce95786a_35ad_4f5f_a9ef_9eb6273c572f = mw59047c36_d1e7_496a_8b82_1daa4ae6482d * mwc64506b7_1faa_4518_955f_7435ceb1b14e * mw8fa360cb_210d_4525_82ca_7f9aed54cfe7 / mw95489b1c_3189_4a37_8fd8_00886719783b / mwe7f2e53f_c49e_4b2f_b40f_f806f16081e6 * (1 - mw595de672_6526_4438_b316_7a8818c5bdf8) * mw8fa360cb_210d_4525_82ca_7f9aed54cfe7 / (mw8fa360cb_210d_4525_82ca_7f9aed54cfe7 + mw03613bad_8a2a_49ee_b909_730886e3e9d9 * mwe4593e16_93be_47ce_8d06_cbb81c8f5e0c + mwe7f2e53f_c49e_4b2f_b40f_f806f16081e6) * (1 - mw87e0e90e_47cf_43fd_a85b_b2d8b4ca46a5) * (1 - mw8058b145_47b2_4257_b6bd_d7bd6f0ea4ec)
- mwf0e799a9_ef32_421e_8f88_33873d9740c1 = mw4dabb188_cff7_436d_8c2c_18e5170cd243 / (mw4dabb188_cff7_436d_8c2c_18e5170cd243 + mw4710f5bc_5531_4518_83c4_43ee484f1f7a)
- mwd2e415b3_a3d4_411c_8801_3b0b1972cae9 = mw192b3dcc_a275_42ef_a52d_17dcfeac2eb8 / (mw192b3dcc_a275_42ef_a52d_17dcfeac2eb8 + mw6cdffbd8_a415_4179_9dc9_40c23fabf42a)
- mw26b59f16_cbcd_4aff_a169_3ee02dbd3ed2 = mw30106c0b_d801_4f73_92ea_28cb73cf314f + mwa5752fa7_1fae_49fe_8eba_f1b77f54dcc9
- mw8196cc36_adbb_4508_a2d2_cfa053352ea2 = mw4fd04c38_214d_4751_9391_ac8e22c68801 + mw0b220ae1_923b_4dca_a87b_990139231a2d
- mw9a4ef260_a10d_46c1_a79e_cd7bd86393f2 = mw132af25d_97d4_4091_8134_add5ab94f86f + mw4e2b391b_ca8f_4559_9b1c_cec42037fb87
- mw4775607b_e255_4a79_b5f0_094b6da40ae6 = mw72cd65bc_7a3d_4eb5_b8e6_c69e98142dab * mw4e2b391b_ca8f_4559_9b1c_cec42037fb87 / (mw72cd65bc_7a3d_4eb5_b8e6_c69e98142dab * mw4e2b391b_ca8f_4559_9b1c_cec42037fb87 + mw83f0ecdc_15bc_47a3_a96e_7d08eede55b6 * mw38f8dbcd_4391_43f3_9d1d_abbd112e6f7a + mwe7f2e53f_c49e_4b2f_b40f_f806f16081e6)
- mwe1b16c05_ec42_4950_98f2_9e1c3896f10f = mw72cd65bc_7a3d_4eb5_b8e6_c69e98142dab * mw132af25d_97d4_4091_8134_add5ab94f86f / (mw72cd65bc_7a3d_4eb5_b8e6_c69e98142dab * mw132af25d_97d4_4091_8134_add5ab94f86f + mw144bc0da_6841_448f_9237_299a89830988 * mw2bc62762_b6a5_42a2_93af_156412e2e687 + mwe7f2e53f_c49e_4b2f_b40f_f806f16081e6)
- mwacf9890b_62e6_43d5_8a84_969db2f419ce = mw72cd65bc_7a3d_4eb5_b8e6_c69e98142dab * mw4e2b391b_ca8f_4559_9b1c_cec42037fb87 / (mw72cd65bc_7a3d_4eb5_b8e6_c69e98142dab * mw4e2b391b_ca8f_4559_9b1c_cec42037fb87 + mw83f0ecdc_15bc_47a3_a96e_7d08eede55b6 * mw38f8dbcd_4391_43f3_9d1d_abbd112e6f7a + mwe7f2e53f_c49e_4b2f_b40f_f806f16081e6)
- mw7d56f1bd_1336_4cf3_ae0e_7a6c5d57502d = mw6d9c4ba2_24c9_4ce2_b4ce_478126cd5923 / (mw6d9c4ba2_24c9_4ce2_b4ce_478126cd5923 + mwc01f627e_3dd2_45d9_bc91_d33f3372e96d) * (mw30248aba_cc1f_4f3e_8137_34742387c990 / (mw6d9c4ba2_24c9_4ce2_b4ce_478126cd5923 + mw30248aba_cc1f_4f3e_8137_34742387c990))^mw2c7de429_32a2_4bab_b2da_3b68f48b3d82 * 0.5 * (mwa74f1d6e_a913_4663_916b_d7024105123d / mw38f8dbcd_4391_43f3_9d1d_abbd112e6f7a + mw093cc38b_eeeb_42ad_b423_92d0bb4b46be + mw6d9c4ba2_24c9_4ce2_b4ce_478126cd5923 / mwdf9af9ce_bd5c_4e53_bc5f_5aa42fa59f36 - mw093cc38b_eeeb_42ad_b423_92d0bb4b46be * sqrt(max(((mwa74f1d6e_a913_4663_916b_d7024105123d / mw38f8dbcd_4391_43f3_9d1d_abbd112e6f7a + mw093cc38b_eeeb_42ad_b423_92d0bb4b46be + mw6d9c4ba2_24c9_4ce2_b4ce_478126cd5923 / mwdf9af9ce_bd5c_4e53_bc5f_5aa42fa59f36) / mw093cc38b_eeeb_42ad_b423_92d0bb4b46be)^2 - 4 * mwa74f1d6e_a913_4663_916b_d7024105123d / mw38f8dbcd_4391_43f3_9d1d_abbd112e6f7a / mw093cc38b_eeeb_42ad_b423_92d0bb4b46be, 0)))
- mw5f954167_2b5c_48da_bd37_20af5ffce03f = mw7d56f1bd_1336_4cf3_ae0e_7a6c5d57502d / (mw7d56f1bd_1336_4cf3_ae0e_7a6c5d57502d + mwdc2f5fed_eeab_4a34_bbef_81bb1033ff03)
- mw4b6d4705_cb30_46d4_85dd_16182d5f4c02 = mwae42527c_986f_4bdb_9eb4_29faba7ad9ec / (mwae42527c_986f_4bdb_9eb4_29faba7ad9ec + mw48cd9343_35db_4ae8_9726_25c192c9dee3) * (mw529502d7_dc17_494f_9020_ff6d4aeecf98 / (mwae42527c_986f_4bdb_9eb4_29faba7ad9ec + mw529502d7_dc17_494f_9020_ff6d4aeecf98))^mw3153788a_2833_455c_92bd_2953ea2e16b8 * 0.5 * (mw894762cc_08a7_49aa_81bc_e8e319793de4 / mw2bc62762_b6a5_42a2_93af_156412e2e687 + mwd6f5f3eb_ff4f_4f65_9631_e4bc1c31abb7 + mwae42527c_986f_4bdb_9eb4_29faba7ad9ec / mwafba3d3f_d312_4506_9f66_1f0b09c76071 - mwd6f5f3eb_ff4f_4f65_9631_e4bc1c31abb7 * sqrt(max(((mw894762cc_08a7_49aa_81bc_e8e319793de4 / mw2bc62762_b6a5_42a2_93af_156412e2e687 + mwd6f5f3eb_ff4f_4f65_9631_e4bc1c31abb7 + mwae42527c_986f_4bdb_9eb4_29faba7ad9ec / mwafba3d3f_d312_4506_9f66_1f0b09c76071) / mwd6f5f3eb_ff4f_4f65_9631_e4bc1c31abb7)^2 - 4 * mw894762cc_08a7_49aa_81bc_e8e319793de4 / mw2bc62762_b6a5_42a2_93af_156412e2e687 / mwd6f5f3eb_ff4f_4f65_9631_e4bc1c31abb7, 0)))
- mwfd237724_b4c1_4acc_904d_f20eee3a1dfe = mw4b6d4705_cb30_46d4_85dd_16182d5f4c02 / (mw4b6d4705_cb30_46d4_85dd_16182d5f4c02 + mw01481e3d_f22a_4000_9875_75dc01c993f8)
- mwaff7a310_133f_429a_93ad_d2875304f10a = mwd0c2a24e_4ffe_43e3_a198_df14ad6b8551 + mwbff967e1_0e06_4010_9cd5_3494aa62ec04 + mw1096e8e8_29f7_40a2_ae6f_f909f5295871 + 2 * mw5db55058_92d8_416d_ad9f_e9696581f90d + mw0f2b5636_a526_43f5_ac65_6e5e6cad92db + mw27f92b02_13b8_48a1_ae40_e2fab712c302 + mwcf7036b3_dc4d_4c55_89b8_7d555c7dbeb1
- mweb819545_102d_4d4b_aad1_53247cc4b557 = mwafc85348_c7d8_4bb9_9e69_9989ead983a5 + mwa72eb1cc_b8b5_45eb_8e2f_673c808204e7
- mw87e0e90e_47cf_43fd_a85b_b2d8b4ca46a5 = ((mwbff967e1_0e06_4010_9cd5_3494aa62ec04 + mwafc85348_c7d8_4bb9_9e69_9989ead983a5) / mw9077c9ce_b77d_4954_98d4_905fbffdf68e)^mw6e4f5200_f71b_4b97_9ebe_7724dc6b9d24 / (((mwbff967e1_0e06_4010_9cd5_3494aa62ec04 + mwafc85348_c7d8_4bb9_9e69_9989ead983a5) / mw9077c9ce_b77d_4954_98d4_905fbffdf68e)^mw6e4f5200_f71b_4b97_9ebe_7724dc6b9d24 + 1)
- mwf0433ddd_7e93_48f3_b1b0_1cd458dbb1ce = ((mwed6b78f9_9368_4dda_922b_56e020a1c819 + mw033665b8_e01b_4243_b0f4_8e9412261173 + 2 * mw5e3f4c22_422c_4997_98cc_6b90e324d188 + mw27f92b02_13b8_48a1_ae40_e2fab712c302) / mw12c5defd_eed5_4eb6_9dfe_2a8f464008bc)^mwa3988d20_4360_465f_a195_2a6a472afe57 / (((mwed6b78f9_9368_4dda_922b_56e020a1c819 + mw033665b8_e01b_4243_b0f4_8e9412261173 + 2 * mw5e3f4c22_422c_4997_98cc_6b90e324d188 + mw27f92b02_13b8_48a1_ae40_e2fab712c302) / mw12c5defd_eed5_4eb6_9dfe_2a8f464008bc)^mwa3988d20_4360_465f_a195_2a6a472afe57 + 1)
- mwbf9a4532_dbb4_48da_9bd7_0d4f55411c54 = mwb519daae_b4ca_4a41_81a1_c5848f124209 + mw37c0f1b9_3e07_4bf7_b033_9b19c9d178aa + mw909c72df_3fc9_4fa4_a490_46e77becbd45 + 2 * mw8161a039_0d54_4afd_81be_3b8a04991b63 + mwb5bb9e67_f246_4078_8cfa_588d600f5fa5 + mw10c1c2a9_9b57_4076_972f_c0b1b3624f68 + mw765e376f_7f06_4d13_916f_f5a7c8932fdc
- mw0762f815_7132_4935_9f42_46d1e05ae150 = mw2c06b459_fbd9_42e8_92a9_fb10a06c1f01 + mw6a61878a_2ccf_4887_8e3c_c9a0e3c56a7b
- mw6e4dadb6_6e49_4ff2_9ba4_08d4beefefe4 = ((mw37c0f1b9_3e07_4bf7_b033_9b19c9d178aa + mw2c06b459_fbd9_42e8_92a9_fb10a06c1f01) / mw9077c9ce_b77d_4954_98d4_905fbffdf68e)^mw6e4f5200_f71b_4b97_9ebe_7724dc6b9d24 / (((mw37c0f1b9_3e07_4bf7_b033_9b19c9d178aa + mw2c06b459_fbd9_42e8_92a9_fb10a06c1f01) / mw9077c9ce_b77d_4954_98d4_905fbffdf68e)^mw6e4f5200_f71b_4b97_9ebe_7724dc6b9d24 + 1)
- mw9079ceac_027b_43bf_bb60_7308616286be = ((mwd5b5bcad_f801_4e57_a528_4875e5ac0b76 + mwa4f13586_3807_4dcf_8225_167e35a292f3 + 2 * mw1ebaa61e_5fc7_415e_8313_4b6777f83f48 + mw10c1c2a9_9b57_4076_972f_c0b1b3624f68) / mw12c5defd_eed5_4eb6_9dfe_2a8f464008bc)^mwa3988d20_4360_465f_a195_2a6a472afe57 / (((mwd5b5bcad_f801_4e57_a528_4875e5ac0b76 + mwa4f13586_3807_4dcf_8225_167e35a292f3 + 2 * mw1ebaa61e_5fc7_415e_8313_4b6777f83f48 + mw10c1c2a9_9b57_4076_972f_c0b1b3624f68) / mw12c5defd_eed5_4eb6_9dfe_2a8f464008bc)^mwa3988d20_4360_465f_a195_2a6a472afe57 + 1)
- mw0b647176_bb16_41f1_a7bf_a2de24e76dc5 = mw56b413b3_75fb_42ad_bfad_a0d6b3960489 + mw298fa45e_610f_4783_8831_d0f7ade8ff55 * mw9079ceac_027b_43bf_bb60_7308616286be + mwa9a52ef5_3a95_4859_9b2e_ddf3e779065a * mwf07a05fc_db5f_4446_9c14_d9fd878fd36a / (mw2bfd1417_2ed9_47cd_a276_e1f00f61af24 + mwf07a05fc_db5f_4446_9c14_d9fd878fd36a)
- mw118d55ec_4b61_4fba_8297_ad9e1adbceb9 = mw56b413b3_75fb_42ad_bfad_a0d6b3960489 + mw298fa45e_610f_4783_8831_d0f7ade8ff55 * mw9079ceac_027b_43bf_bb60_7308616286be + mw690683e0_fbc7_4833_b781_5148324e7418 * mwf07a05fc_db5f_4446_9c14_d9fd878fd36a / (mw2bfd1417_2ed9_47cd_a276_e1f00f61af24 + mwf07a05fc_db5f_4446_9c14_d9fd878fd36a)
- mw1cb186fd_4dbd_446e_8ed7_d29cd316c452 = mw56b413b3_75fb_42ad_bfad_a0d6b3960489 + mw298fa45e_610f_4783_8831_d0f7ade8ff55 * mw9079ceac_027b_43bf_bb60_7308616286be + mw690683e0_fbc7_4833_b781_5148324e7418 * mwf07a05fc_db5f_4446_9c14_d9fd878fd36a / (mw2bfd1417_2ed9_47cd_a276_e1f00f61af24 + mwf07a05fc_db5f_4446_9c14_d9fd878fd36a)
- mw51b2e542_d6f4_4255_aa40_bd63e6137cf7 = mw192b3dcc_a275_42ef_a52d_17dcfeac2eb8 / (mw192b3dcc_a275_42ef_a52d_17dcfeac2eb8 + mweacc240b_d899_44e8_871f_0c2cc8a6e08c)
- mw8058b145_47b2_4257_b6bd_d7bd6f0ea4ec = mw192b3dcc_a275_42ef_a52d_17dcfeac2eb8 / (mw192b3dcc_a275_42ef_a52d_17dcfeac2eb8 + mw9eb07a09_c7f4_4c7b_a45f_540cab695bed)
- mwe20344ee_703d_46c4_97d4_521aff13ea7a = mw192b3dcc_a275_42ef_a52d_17dcfeac2eb8 / (mw192b3dcc_a275_42ef_a52d_17dcfeac2eb8 + mw5473d514_bd3f_476f_9e80_1bd1248ad372)
- mwac40a6e2_fad8_4350_9876_0f5bc5a04fe6 = mw47028560_5e71_4a5c_90ae_16fb65ccc4ce / (mw47534a8e_2275_441e_a0df_e75008376e32 + mw47028560_5e71_4a5c_90ae_16fb65ccc4ce)
- mw8196d030_4b25_4ce5_a272_43be2c77d694 = mwd6d76c86_634d_43db_94d5_21ae3f977577 / (mw182fc177_0e00_4867_92d3_f38b6b9b0abc + mwd6d76c86_634d_43db_94d5_21ae3f977577)
- mw9f4978fb_4935_4469_a6a2_03b715feb891 = mwd6d76c86_634d_43db_94d5_21ae3f977577 / (mwecbdcbd9_91af_4795_b676_23b4a04e2a8b + mwd6d76c86_634d_43db_94d5_21ae3f977577)
- mw9076660e_2ee3_4ed8_a80d_3f570a0bd5c8 = 1 - (1 - mwac40a6e2_fad8_4350_9876_0f5bc5a04fe6) * (1 - mw8196d030_4b25_4ce5_a272_43be2c77d694)
- mw8889d654_5926_4ec7_8de8_822b10423af3 = mwfd81aad4_9a6b_4270_81f4_689058e4e988 + mw5f74b3e2_4986_461e_ba96_2f5a12cd335f + mw4f4e15d6_95b9_479e_ba0c_fa02e4679fb2 + 2 * mw485af8aa_b47f_4f6e_a086_aae30a186151 + mwe07ecbd2_0ed2_4966_a4af_628953ae22c9
- mwdeab27ec_d4c0_4596_b92f_d44ef37a5840 = mw7a945dd7_aa46_4538_b88a_8c3d88b53da4 + mwfe72d67d_78d3_4d19_808f_e472d50f9377
- mwbe3e79b8_1081_4cf9_9e02_9e76d225fd19 = (mw06c1cea7_0a2b_4836_b320_e34a380f6482 / mwc5d5a6ba_f871_4139_8c65_8f2a01e42db5)^mwb4ffceb6_2b93_4795_b106_a9d25d9323ed / ((mw06c1cea7_0a2b_4836_b320_e34a380f6482 / mwc5d5a6ba_f871_4139_8c65_8f2a01e42db5)^mwb4ffceb6_2b93_4795_b106_a9d25d9323ed + 1)
- mw37826f0b_0c27_4350_94b4_be629b24c999 = ((mw5f74b3e2_4986_461e_ba96_2f5a12cd335f + mw7a945dd7_aa46_4538_b88a_8c3d88b53da4) / mw9077c9ce_b77d_4954_98d4_905fbffdf68e)^mw6e4f5200_f71b_4b97_9ebe_7724dc6b9d24 / (((mw5f74b3e2_4986_461e_ba96_2f5a12cd335f + mw7a945dd7_aa46_4538_b88a_8c3d88b53da4) / mw9077c9ce_b77d_4954_98d4_905fbffdf68e)^mw6e4f5200_f71b_4b97_9ebe_7724dc6b9d24 + 1)
- mwc1b82a29_fae0_492b_a8ed_1a3516894bc2 = 1 - (1 - mwbe3e79b8_1081_4cf9_9e02_9e76d225fd19) * (1 - mw37826f0b_0c27_4350_94b4_be629b24c999)
- mwe2da16f0_d17c_4940_ac64_eb70f2382c59 = mwad71774f_ec45_4d29_8d2e_ea2a67e23090 + mwbc771c6a_481f_4951_a591_357028c215e1
- mw9beec410_8f2f_4388_a50c_0a3d26536e00 = mw52e651ae_8652_4618_ad72_337afb85aa4a / (mw6a685998_73f4_4391_ab6d_3d070ed92426 + mw52e651ae_8652_4618_ad72_337afb85aa4a)
- mwe9576854_9e7a_44d3_bc65_41e9f1ea37a6 = mw52e651ae_8652_4618_ad72_337afb85aa4a / (mwa16a0f23_1f82_4f48_b2bf_dac3a7d9dda9 + mw52e651ae_8652_4618_ad72_337afb85aa4a)
- mwe4e56c7e_f0f7_4637_8660_a0caa1de8e7d = mw73ec1bb6_5146_4ca3_9a36_ba9fdb74d26d / (mw0c67e1c7_a798_4279_a4ee_a23e0e2b3b9e + mw73ec1bb6_5146_4ca3_9a36_ba9fdb74d26d)
- mw72869eef_17ce_4f51_8ccc_1c7df4e0c274 = mw088b00b2_5808_4437_bd99_e851f2802ace / (mw088b00b2_5808_4437_bd99_e851f2802ace + mw87be7b83_eb50_4520_9af3_412f14b9eb7a)
- mw87be7b83_eb50_4520_9af3_412f14b9eb7a = mw34268814_5fc9_450c_96a2_92fc57397007 / mwf5d9da46_a8b1_40b0_8f3e_88479079fc02 / (mw34268814_5fc9_450c_96a2_92fc57397007 / mwf5d9da46_a8b1_40b0_8f3e_88479079fc02 + ((mw4dd22cdf_a417_4af3_9fd6_37dbd40c8d22 + mwfd92a8b0_f762_4e3b_9a8a_7367e781ebfb) * mw3bedeaf9_fa33_4afd_bdac_dcce6e243929 + (mwb7830bad_c545_4422_961a_95358c52d72f + mwea40f9f9_b0c3_4825_abae_d7338e6541d0 + mwf2808454_0df3_4d19_93a2_9ec3284639a4) * mwaac4ceb1_0f99_45c6_b18f_99cc005eb72c + mwe2da16f0_d17c_4940_ac64_eb70f2382c59 * mwd0fa2430_cde8_49f5_898e_7320a9ca8f12 + mw418c58f5_6594_407b_8617_4795b6b925e0 * mw81e7c66b_f6fb_4455_bac8_dc2f4045defd + mwbb6b65c1_1ef7_4576_8d0a_93015cc6f1c1 * mw69c9dc77_ec93_4c59_83df_a97991172cd4 + mw68478ad5_ba76_4cb4_ade9_a0854aad2e20 * mw6eb708d2_2141_4d09_ba6a_08a98e59e409 + mwb5115d77_d125_44a7_b5ad_f59f85fd226d * mw14a39fc9_0281_44e7_ac87_a76146107d8e) / mw1358be52_a638_4169_bd26_e07170ce34b4 + mw5a856c3b_eaef_41b8_9ea6_7049f0036e56)
- mw84071f2c_24b1_477b_959a_80cd4dbbd982 = mwfda89c3d_31c1_4db8_9ff0_93e3302a19c9 * (mw315632e9_f6e4_4f8b_859d_d0d604062d09 / (mw87be7b83_eb50_4520_9af3_412f14b9eb7a + 1e-06))^0.5
- mw595de672_6526_4438_b316_7a8818c5bdf8 = 1 / (1 + (mw84071f2c_24b1_477b_959a_80cd4dbbd982 / mw6b1d68aa_bf3a_4837_ba93_23520cfdebdc)^mwd7f6462a_1671_4aac_b673_9b17e374f9f9)
- mwea570b01_6d80_42cc_8b2c_5dd8bb7c7f6e = 1 / (1 + (mw84071f2c_24b1_477b_959a_80cd4dbbd982 / mwf5eac28d_de01_4397_83e7_f055f84564dc)^mwd7f6462a_1671_4aac_b673_9b17e374f9f9)
- mw51319e94_dd11_4323_8744_c7e3258e9d69 = mw1819f33f_fa22_4f19_bb4b_26c36722e0c2 * (mw87be7b83_eb50_4520_9af3_412f14b9eb7a / mw315632e9_f6e4_4f8b_859d_d0d604062d09)^mwff0664ba_37ef_48b4_a38f_e173da2576c4
- mw6968a8d9_7426_4567_ad75_67c0d5699dc2 = mw51319e94_dd11_4323_8744_c7e3258e9d69^mw42822010_bd59_4488_aee2_0efbc33d6b9b / (mwce067339_9ab1_482d_9ef1_c2ce535540d2^mw42822010_bd59_4488_aee2_0efbc33d6b9b + mw51319e94_dd11_4323_8744_c7e3258e9d69^mw42822010_bd59_4488_aee2_0efbc33d6b9b)
- mw4eb1cd02_29b4_4a19_9649_7b39ca89dcc6 = mw51319e94_dd11_4323_8744_c7e3258e9d69^mwc7766109_7afa_49d0_bb8a_0e0beef9027c / (mw7b9d739d_b13d_4f57_bfca_1b7563a692ac^mwc7766109_7afa_49d0_bb8a_0e0beef9027c + mw51319e94_dd11_4323_8744_c7e3258e9d69^mwc7766109_7afa_49d0_bb8a_0e0beef9027c)
- mwef221249_c824_4b05_a7aa_a4df5aa96140 = mw0768cbb4_f979_4040_a5f1_03cd457cdd0e / (mw492b6fae_5a68_4fe2_90bd_4fc4e5b47b25 * (1 + mw260f6f49_f3e3_4b0f_8654_1d71bed8a0d0 * mw192b3dcc_a275_42ef_a52d_17dcfeac2eb8 / (mw53894e8e_e22f_402f_9a0c_82f9b582ffd3 + mw192b3dcc_a275_42ef_a52d_17dcfeac2eb8)))
- mw9aca2598_6056_4e99_8fea_390120d116b0 = mwef221249_c824_4b05_a7aa_a4df5aa96140^mw7af93618_96cb_40d6_86c2_770886a984be / (1 + mwef221249_c824_4b05_a7aa_a4df5aa96140^mw7af93618_96cb_40d6_86c2_770886a984be)
- mw1216af70_7756_49c2_96cb_80847308f449 = mw77892fa9_5d06_41c5_b826_6e528cf48325 / (mw77892fa9_5d06_41c5_b826_6e528cf48325 + mwc12bdb72_b78f_4c51_a575_48fce3bcb220)
- mwd23a4dfd_26fa_4e61_9ede_b97f4d61b13d = mwb54a671d_8e7f_4da2_a8f1_f205ed7fa89b / (mw2f1fd9a4_ddaa_4373_963a_1f90220f04fb + mwb54a671d_8e7f_4da2_a8f1_f205ed7fa89b)
- mw1d534885_1412_4e13_a512_0ce7a212c9ba = mwb47c66e2_20e0_4131_91c3_5a7c06e4e524 / (mw900d5e36_79d4_4468_a23a_68d91d154f97 + mwb47c66e2_20e0_4131_91c3_5a7c06e4e524)
- mw5340f8bb_86ca_40eb_83b2_a7c76a4c3661 = mwb47c66e2_20e0_4131_91c3_5a7c06e4e524 / (mwc96d097b_4b9a_4065_8668_02e6ec5ae20c + mwb47c66e2_20e0_4131_91c3_5a7c06e4e524)